MNXR204233: reaction in the MetaNetX namespace

Reaction: adenosine 3',5'-bisphosphate + sulfite + a 2-demethylmenaquinone = 3'-phosphoadenylyl sulfate + 2-demethylmenaquinol-8
Not balanced or not checked.

The same reaction in each source database:
- VMH APSRdmq: Phosphoadenosine phosphosulfate + 2-Demethylmenaquinol 8 => 2 h + 2-Demethylmenaquinone 8 + adenosine 3,5-bismonophosphate(4-) + Sulfite
